iAB_RBC_283: Phenylalanine metabolism
Organism: Homo sapiens
1 reaction and 1 gene.

reaction | equation | compartment | EC | gene rule | PMID
Phenylalanine transaminase | 2-Oxoglutarate + L-Phenylalanine ⇌ L-Glutamate + Phenylpyruvate | cytosol | 2.6.1.57, 2.6.1.5, 2.6.1.9, 2.6.1.1 | GOT1 | -